# morphine:NAD(P)+ 6-oxidoreductase
KEGG reaction R03592

Equation:
Morphine + NADP+ <=> Morphinone + NADPH + H+

Compounds:
* NADPH (C00005, C21H30N7O17P3)
* NADP+ (C00006, C21H29N7O17P3)
* H+ (C00080, H)
* Morphine (C01516, C17H19NO3)
* Morphinone (C01735, C17H17NO3)

Substrate-product pairs:
* NADPH / NADP+ (RC00001)
* Morphine / Morphinone (RC00206)

Pathways:
* Isoquinoline alkaloid biosynthesis (map00950)
* Metabolic pathways (map01100)
* Biosynthesis of secondary metabolites (map01110)

Modules:
* Morphine biosynthesis, (S)-reticuline => morphine (M00944)

Enzymes:
* morphine 6-dehydrogenase (EC 1.1.1.218)
* codeinone reductase (NADPH) (EC 1.1.1.247)

Orthologs:
* morphine 6-dehydrogenase (morA, K03378)
* codeinone reductase (COR1, K13394)

Comment:
* NAD+ (see R03591)

Cross-references:
* RHEA: 14324
